Pathway: phytoene biosynthesis
Organism: Rhodobacter capsulatus (strain ATCC BAA-309 / NBRC 16581 / SB1003)

Class: Carotenoid biosynthesis

Member: Phytoene synthase, gene crtB (RCAP_rcc00680), UniProt P17056, EC 2.5.1.-
  Cofactors: ATP, Mn(2+), Mg(2+)
  Function: Involved in the biosynthesis of carotenoids. Catalyzes the condensation of two molecules of geranylgeranyl diphosphate (GGPP) to give prephytoene diphosphate (PPPP) and the subsequent rearrangement of the cyclopropylcarbinyl intermediate to yield phytoene (By similarity).
